Pathophysiological Integration of Metabolic Reprogramming in Breast Cancer
Pathophysiological Integration of Metabolic Reprogramming in Breast Cancer. Roberto Corchado-Cobos, et al. Cancers (Basel). 2022 Jan;14(2):322. PMC8773662, F3

Schematic representation of the coupling model or reverse Warburg effect. The coupling model proposes the integration of the various metabolic changes observed in cancer in a more functional manner. This model is based on the premise that most human tumors, such as those of the breast, stomach, and pancreas, are comprised of stroma. The Warburg effect preferentially occurs in the predominant stromal cell type, i.e., the CAFs, where it manifests as an increase in aerobic glycolysis and a hypofunctional tricarboxylic acid (TCA) cycle. This leads to a significant release of lactate and ketone bodies into the interstitium and their capture by tumor cells. Once inside the cells, these molecules feed and enhance TCA activity. Likewise, the activation of autophagy in CAFs releases a large quantity of amino acids into the interstitium, which is captured by the cells of the tumoral parenchyma for use in the anabolic synthesis of protein. Catabolic reactions, therefore, predominate in the stromal CAFs, favoring the preponderance of anabolism in the tumor cells. This is known as the reverse Warburg effect or the coupling model. Upward pointing arrows indicate increased levels or activity of that molecule or pathway. The downward pointing arrows indicate the opposite. Created using BioRender.
